Possible Homo sapiens genes, matched automatically to the figure's text: EGFR, BAX, CASP9, CASP3

Caption: 21-BD binds to NKA and decreases EGFR and ERK phosphorylation to reduce proliferation of HeLa cells. In addition, 21-BD binds to NKA and induces cell apoptosis through both the extrinsic and intrinsic pathways. This involves the translocation of Bax from the cytosol to mitochondria and the release of cytochrome c to the cytosol. Cytochrome c activates the initiator caspase-9 (intrinsic pathway), which leads to activation of the effector caspase-3 and, subsequently, PARP-1 cleavage. Moreover, 21-BD also activates the initiator caspase-8 (extrinsic pathway) and the effector caspase-3. 21-BD: 21-benzylidene digoxin; EGFR: epidermal growth factor receptor; ERK: extracellular signal-regulated kinase; Casp: caspase; cyt c: cytochrome c; PARP-1: poly (ADP-ribose) polymerase. Question marks refer to unknown intermediaries in the pathway stimulated by 21-BD.
Paper: 21-BENZYLIDENE DIGOXIN DECREASES PROLIFERATION BY INHIBITING THE EGFR/ERK SIGNALING PATHWAY AND INDUCES APOPTOSIS IN HELA CELLS. Marco Túlio C. Pessôa, et al. Steroids. ;155:108551-108551. PMC7028499, F7
Pathway figure: 21-BENZYLIDENE DIGOXIN DECREASES PROLIFERATION BY INHIBITING THE EGFR/ERK SIGNALING PATHWAY AND INDUCES APOPTOSIS IN HELA CELLS
